Protein: Actr2 (actin related protein 2)
Species: Mus musculus
Database: PhosphoSitePlus regulatory sites
Protein type: Actin-binding; Cytoskeletal; Motility/polarity/chemotaxis
UniProt: P61161

Modified sites with a known effect (2):
- T237 phosphorylation: EQKLALEtTVLVESY | domain Actin | function: intracellular localization | note: colocalization with F-actin (decreased in aging macrophages) | PMID 28947541
- T238 phosphorylation: QKLALETtVLVESYT | domain Actin | function: intracellular localization | note: colocalization with F-actin (decreased in aging macrophages) | PMID 28947541
